A pathway in Homo sapiens.

Steps of the pathway (the order is not curated; it follows the arrows of the diagram):
1. IL6 -> IL6R (KEGG Pathway hsa04659)
2. IL6R -> STAT3 (KEGG Pathway hsa04659)
3. RORC [nucleus] -> (RORA, RORC) (dashed line; KEGG Pathway hsa04659)
4. RORA [nucleus] -> (RORA, RORC) (dashed line; KEGG Pathway hsa04659)
5. HIF1A [nucleus] -> HIF1A (dashed line; KEGG Pathway hsa04659)
6. SOCS3 [nucleus] -| STAT3 (KEGG Pathway hsa04917; PMID 31748929)
7. IL23R [nucleus] -> IL23A (dashed line; KEGG Pathway hsa04659)
8. IL23A -> IL23R (KEGG Pathway hsa04659)
9. IL23R -> STAT3 (KEGG Pathway hsa04659)
10. TGFB1 -> TGFBR1 (KEGG Pathway hsa04659)
11. TGFBR1 -> SMADs (SMAD2) (KEGG Pathway hsa04659)
12. IL1B -> IL1BR (KEGG Pathway hsa04659)
13. IL1BR -> (MAPK14, MTOR) (KEGG Pathway hsa04659)
14. MTOR -> DNA [nucleus] (KEGG Pathway hsa04659)
15. IRF4 [nucleus] -> IRF4 [nucleus] (dashed line; KEGG Pathway hsa04659)
16. RORA [nucleus] -> BMAL1 [nucleus] (KEGG Pathway hsa04710)
17. IL21 [nucleus] -> IL21 (dashed line; KEGG Pathway hsa04659)
18. IL21 -> IL21R (KEGG Pathway hsa04659)
19. IL21R -> STAT3 (KEGG Pathway hsa04659)
20. CD4 is linked to LCK
21. LCK -> ZAP70 (KEGG Pathway hsa04659)
22. ZAP70 -> LAT (KEGG Pathway hsa04659)
23. CaN (PPP3CA) -> NFATC1 (KEGG Pathway hsa04659)
24. LAT -> ERK (MAPK1) (dashed line)
25. LAT -> PLCG1 (KEGG Pathway hsa04659)
26. LAT -> (JNK (MAPK8), MAPK14) (dashed line; KEGG Pathway hsa04659)
27. ERK (MAPK1) -> FOS (KEGG Pathway hsa04659)
28. PRKCQ -> IKK (IKBKB) (dashed line; KEGG Pathway hsa04659)
29. IKK (IKBKB) -> NFKBIA (KEGG Pathway hsa04659)
30. NFKBIA cleaves NFKB1
31. (JNK (MAPK8), MAPK14) -> JUN (KEGG Pathway hsa04659)
32. CD3Z (CD247) is linked to ZAP70
33. IL4 -> IL4R (KEGG Pathway hsa04659)
34. IL4R -> STAT6 (KEGG Pathway hsa04659)
35. GATA3 [nucleus] -> GATA3 [nucleus] (dashed line; KEGG Pathway hsa04659)
36. FOXP3 [nucleus] -| RORC [nucleus] (KEGG Pathway hsa04659)
37. FOXP3 [nucleus] is linked to RUNX1 (LOC100506403) [nucleus]
38. IL27 -> IL27R (IL27RA) (KEGG Pathway hsa04659)
39. IL27R (IL27RA) -> STAT1 (KEGG Pathway hsa04659)
40. TBX21 [nucleus] -> TBX21 [nucleus] (dashed line; KEGG Pathway hsa04659)
41. TBX21 [nucleus] -| RUNX1 (LOC100506403) [nucleus] (KEGG Pathway hsa04659)
42. IFNG -> IFNGR (IFNGR1) (KEGG Pathway hsa04659)
43. IFNGR (IFNGR1) -> STAT1 (KEGG Pathway hsa04659)
44. TGFBR1 -> SMAD2 (KEGG Pathway hsa04659)
45. IL2 -> IL2R (IL2RA) (KEGG Pathway hsa04659)
46. IL2R (IL2RA) -> STAT5A (KEGG Pathway hsa04659)
47. (CRY1, PER1) -| (BMAL1, CLOCK)
48. (CRY1, PER1) -> (CRY1, PER1) (dashed line; KEGG Pathway hsa04710)
49. NR1D1 [nucleus] -| BMAL1 [nucleus] (KEGG Pathway hsa04710)
50. NR1D1 [nucleus] -| NFIL3 [nucleus] (PMID 29234010)
51. NFIL3 [nucleus] -| PER1 [nucleus] (KEGG Pathway hsa04710)

Gene products (71): SOCS3, IL1B, IRF4, IL22, HIF1A, TGFBR1, IL6, IL23R, JAK1, RORA, IL6R, IL21, PLCG1, RORC, MAPK14, HLA-DMA, MTOR, TGFB1, IL23A, IL21R, TYK2, JAK2, HSP90AA1, STAT3, SMAD2, AHR, IL17A, IL17F, NFKBIA, JUN, FOS, NFKB1, NFATC1, MAPK8, MAPK1, PRKCQ, ZAP70, LCK, CD247, IL4R, IL4, LAT, CD3E, CD3D, TCRB, TCRA, CD3G, CD4, STAT6, PPP3CA, IKBKB, GATA3, TBX21, LOC100506403, FOXP3, RXRA, RARA, STAT5A, STAT1, IL2RA, IFNGR1, IL2, IFNG, IL27RA, IL27, NFIL3, CRY1, PER1, NR1D1, BMAL1, CLOCK

This is the pathway: Th17 cell differentiation pathway
Organism: Homo sapiens. WikiPathways WP5130.
Classified as: T-helper 17 cell; immune response pathway; signaling pathway

Th17 Cell differentiation and the effect of circadian network. The differentiation pathway for Th17 cell is considered and converted from the KEGG pathways database, whereas its connection with the circadian network is taken from the literature. All the references will be provided soon.

Diagram labels: Nucleus; DNA; IP3; Ca2+; DAG3; Antigen; ATRA
References:
- Tsai et al. (2020) Down-regulation of aryl hydrocarbon receptor intensifies carcinogen-induced retinal lesion via SOCS3-STAT3 signaling Cell biology and toxicology. PMID 31748929
- Sutton, Caroline E et al. (2017) Loss of the molecular clock in myeloid cells exacerbates T cell-mediated CNS autoimmune disease Nature communications. PMID 29234010
- Chang, Fang-Chen (2016) A Dual Role for REV-ERB alpha in Th17 Cell Mediated Immune Response University of California, San Diego [PhD thesis].
- Chen, Wei et al. (2018) ROCK2, but not ROCK1 interacts with phosphorylated STAT3 and co-occupies TH17/TFH gene promoters in TH17-activated human T cells Scientific reports. PMID 30413785